Organism: Homo sapiens
Source: LM22 leukocyte signature matrix

Signature genes expressed highest in this cell type (38):
EBI3, CCL19, HESX1, CXCL11, CXCL9, TLR8, PLA1A, IDO1, CXCL10, RASSF4, TNFAIP6, APOL6, ACHE, ADAMDEC1, SLC2A6, CCL8, IFI44L, CD40, SIGLEC1, LAG3, PTGIR, LILRA3, CYP27B1, ARRB1, SOCS1,
TNIP3, CCR7, TLR7, LILRB2, TRPM4, NOD2, CASP5, ZBTB32, HCK, APOL3, IRF8, SLAMF1, MACF1

Cell type: Macrophages M1
